sialic acid binding Ig-like lectin 12
KEGG ortholog K10079
Symbol: SIGLEC12, SIGLECL1

## Functional classification
* KEGG Orthology (KO) > Brite Hierarchies > Protein families: signaling and cellular processes > Lectins
* Lectins > I-type lectins (Siglecs)

## Genes in model organisms
* Homo sapiens (human): SIGLEC12
* Mus musculus (house mouse): Siglece
* Rattus norvegicus (rat): Siglece

## References
* Foussias G et al. Cloning and molecular characterization of two splice variants of a new putative member of the Siglec-3-like subgroup of Siglecs. Biochem Biophys Res Commun 284:887-99 (2001) doi:10.1006/bbrc.2001.5052
* Crocker PR et al. Siglecs and their roles in the immune system. Nat Rev Immunol 7:255-66 (2007) doi:10.1038/nri2056
